pathway: Drug metabolism - cytochrome P450

ModelSEED model template for fungi. Each reaction is followed by the functional roles that bring it into a model.

UDPglucuronate + Codeine <=> UDP + H+ + Codeine-6-glucuronide (rxn11789; conditional)
UDPglucuronate + Morphine <=> UDP + H+ + Morphine-3-glucuronide (rxn11790; conditional)
UDPglucuronate + Morphine <=> UDP + H+ + Morphine-6-glucuronide (rxn11791; conditional)
NADPH + O2 + Tamoxifen <=> H2O + NADP + Tamoxifen N-oxide (rxn11794; conditional)
NADPH + O2 + H+ + Tamoxifen <=> H2O + NADP + Hydroxytamoxifen (rxn11795; conditional)
  requires: unspecific monooxygenase (EC 1.14.14.1)
NADPH + O2 + H+ + N-Desmethyltamoxifen <=> H2O + NADP + Endoxifen (rxn11798; conditional)
  requires: unspecific monooxygenase (EC 1.14.14.1)
NADPH + O2 + H+ + Tamoxifen <=> H2O + NADP + alpha-Hydroxytamoxifen (rxn11799; conditional)
  requires: unspecific monooxygenase (EC 1.14.14.1)
NADPH + O2 + H+ + N-Desmethyltamoxifen <=> H2O + NADP + alpha-Hydroxy-N-desmethyltamoxifen (rxn11802; conditional)
  requires: unspecific monooxygenase (EC 1.14.14.1)
NADPH + O2 + H+ + Cyclophosphamide anhydrous <=> H2O + NADP + 4-Hydroxycyclophosphamide (rxn11803; conditional)
  requires: unspecific monooxygenase (EC 1.14.14.1)
4-Hydroxycyclophosphamide <=> Aldophosphamide (rxn11806; gapfilling)
Aldophosphamide <=> H+ + Propenal + Phosphamide mustard (rxn11807; gapfilling)
NADPH + O2 + H+ + Ifosfamide <=> H2O + NADP + 4-Hydroxyifosfamide (rxn11813; conditional)
  requires: unspecific monooxygenase (EC 1.14.14.1)
4-Hydroxyifosfamide <=> Aldoifosfamide (rxn11816; gapfilling)
Aldoifosfamide <=> H+ + Propenal + Isophosphamide mustard (rxn11817; gapfilling)
NADPH + O2 + H+ + Lidocaine <=> H2O + NADP + 3-Hydroxylidocaine (rxn11822; conditional)
  requires: unspecific monooxygenase (EC 1.14.14.1)
H2O + Lidocaine <=> H+ + 2,6-DMA + N,N-Diethylglycine (rxn11828; conditional)
H2O + Monoethylglycinexylidide <=> H+ + 2,6-DMA + N-Ethylglycine (rxn12033; conditional)
NADPH + O2 + H+ + Felbamate <=> H2O + NADP + p-Hydroxyfelbamate (rxn11831; conditional)
  requires: unspecific monooxygenase (EC 1.14.14.1)
NADPH + O2 + H+ + Felbamate <=> H2O + NADP + 2-Hydroxyfelbamate (rxn11832; conditional)
  requires: unspecific monooxygenase (EC 1.14.14.1)
3-Carbamoyl-2-phenylpropionaldehyde <=> 4-Hydroxy-5-phenyltetrahydro-1,3-oxazin-2-one (rxn11837; gapfilling)
H2O + NAD + 3-Carbamoyl-2-phenylpropionaldehyde <=> NADH + 2 H+ + 3-Carbamoyl-2-phenylpropionic acid (rxn11835; conditional)
H2O + 5-Phenyl-1,3-oxazinane-2,4-dione <=> H+ + 3-Carbamoyl-2-phenylpropionic acid (rxn12037; gapfilling)
NAD + 4-Hydroxy-5-phenyltetrahydro-1,3-oxazin-2-one <=> NADH + H+ + 5-Phenyl-1,3-oxazinane-2,4-dione (rxn11838; conditional)
  requires: alcohol dehydrogenase (EC 1.1.1.1)
NADPH + O2 + H+ + Carbamazepine <=> H2O + NADP + Carbamazepine epoxide (rxn11840; conditional)
  requires: unspecific monooxygenase (EC 1.14.14.1)
NADPH + O2 + H+ + Carbamazepine <=> H2O + NADP + 3-Hydroxycarbamazepine (rxn11841; conditional)
  requires: unspecific monooxygenase (EC 1.14.14.1)
H2O + Carbamazepine epoxide <=> Dihydroxycarbazepine (rxn11842; conditional)
NADPH + O2 + H+ + Valproic acid <=> H2O + NADP + 4-OH-VPA (rxn11852; conditional)
  requires: unspecific monooxygenase (EC 1.14.14.1)
NADPH + O2 + H+ + Valproic acid <=> H2O + NADP + 5-OH-VPA (rxn11853; conditional)
  requires: unspecific monooxygenase (EC 1.14.14.1)
NADPH + O2 + H+ + Valproic acid <=> H2O + NADP + 3-OH-VPA (rxn11854; conditional)
  requires: unspecific monooxygenase (EC 1.14.14.1)
H2O + O2 + Didemethylcitalopram <=> NH3 + H2O2 + Citalopram aldehyde (rxn11875; conditional)
H2O + O2 + Citalopram aldehyde <=> H2O2 + H+ + Citalopram propionic acid (rxn11876; conditional)
  requires: aldehyde oxidase (EC 1.2.3.1)
H2O + H+ + Felbamate <=> CO2 + NH3 + 2-Phenyl-1,3-propanediol monocarbamate (rxn12035; gapfilling)
NAD + 2-Phenyl-1,3-propanediol monocarbamate <=> NADH + H+ + 3-Carbamoyl-2-phenylpropionaldehyde (rxn11834; conditional)
  requires: alcohol dehydrogenase (EC 1.1.1.1)
H2O + O2 + Citalopram <=> H2O2 + (CH3)2NH + Citalopram aldehyde (rxn12038; conditional)
H2O + O2 + Demethylcitalopram <=> H2O2 + Methanamine + Citalopram aldehyde (rxn12039; conditional)
GSH + Aldophosphamide <=> H2O + 4-Glutathionyl cyclophosphamide (rxn11808; conditional)
NADH + H+ + Aldophosphamide <=> NAD + Alcophosphamide (rxn11809; conditional)
  requires: alcohol dehydrogenase (EC 1.1.1.1)
H2O + NAD + Aldophosphamide <=> NADH + 2 H+ + Carboxyphosphamide (rxn11810; conditional)
H2O + NADP + Aldophosphamide <=> NADPH + 2 H+ + Carboxyphosphamide (rxn11811; conditional)